fumonisin B1 biosynthetic gene cluster (FunBGCs FBGC00045)

Organism: Fusarium verticillioides M-3125
Core enzymes: HR-PKS

Genes, in cluster order
- FUM21 (ABQ95367.1): transcription factor Fum21p
- FUM1 (AAD43562.2): polyketide synthase Fum1p
- FUM6 (AAG27132.1): bifunctional cytochrome P450/NADPH-P450 reductase Fum6p
- FUM7 (AAG27129.1): dehydrogenase Fum7p
- FUM8 (AAG27130.3): aminotransferase Fum8p
- FUM3 (AAG27131.1): 2OG-Fe(II)-dependent dioxygenase Fum3p
- FUM10 (AAN74813.2): CoA ligase Fum10p
- FUM11 (AAN74814.2): tricarboxylate transporter Fum11p
- FUM2 (AAN74815.2): cytochrome P450 monooxygenase Fum2p
- FUM13 (AAN74816.1): short-chain dehydrogenase/reductase Fum13p
- FUM14 (AAN74817.2): nonribosomal peptide synthetase-like protein Fum14p
- FUM15 (AAN74818.2): cytochrome P450 monooxygenase Fum15p
- FUM16 (AAN74819.2): CoA ligase Fum16p
- FUM17 (AAN74820.1): sphingosine N-acyltransferase Fum17p
- FUM18 (AAN74821.1): sphingosine N-acyltransferase Fum18p
- FUM19 (AAN74822.1): ABC transporter Fum19p

References: PMID 10413619, PMID 11728154, PMID 12423021, PMID 12620260, PMID 14602658, PMID 16536629, PMID 17483290, doi:10.1016/s1087-1845(02)00525-x